Lysosomal alpha-glucosidase (gene GAA, UniProt P10253, HMDBP01817); also called 70 kDa lysosomal alpha-glucosidase, 76 kDa lysosomal alpha-glucosidase, Acid maltase, Aglucosidase alfa

Organism: Homo sapiens
Type: enzyme
EC: 3.2.1.20
Location: Lysosome; Lysosome membrane
General function: Involved in catalytic activity
Specific function: Essential for the degradation of glygogen to glucose in lysosomes.
Domains: Glyco_hydro_31 (PF01055), Trefoil (PF00088)

Reactions
D-Maltose + Water = alpha-D-Glucose (experimental data; R00028)
reaction R00801 (experimental data)
reaction R00802 (experimental data)

Pathways
Galactose Metabolism (SMP00043); Galactose metabolism (map00052); Galactosemia (SMP00182); Lysosome (map04142); Starch and sucrose metabolism (map00500)

Associated metabolites
Sucrose; alpha-D-Glucose; Acarbose (PMID 11404235, 15292070, 1594557, 16702880, 16763908, 3467980, 3539207, 11752352); Miglitol (PMID 19818342, 19085811); D-Maltose; Water; D-Fructose; D-Glucose

Gene Ontology
Biological process: neuromuscular process controlling posture; glucose metabolic process; muscle cell homeostasis; lysosome organization; regulation of the force of heart contraction; neuromuscular process controlling balance; glycogen catabolic process; locomotory behavior; cardiac muscle contraction; diaphragm contraction; maltose metabolic process; sucrose metabolic process; tongue morphogenesis; vacuolar sequestering; ventricular cardiac muscle tissue morphogenesis
Cellular component: lysosome; lysosomal membrane
Function: catalytic activity; hydrolase activity; hydrolase activity, acting on glycosyl bonds; hydrolase activity, hydrolyzing o-glycosyl compounds
Molecular function: maltose alpha-glucosidase activity; carbohydrate binding; alpha-glucosidase activity
Process: carbohydrate metabolic process; primary metabolic process; metabolic process

References
PMID 19159218, PMID 15489334, PMID 16625196, PMID 16335952, PMID 17897319, PMID 12754519, PMID 3049072, PMID 2268276, PMID 2111708, PMID 7695647, PMID 1856189, PMID 8435067, PMID 7603530, PMID 2203258, PMID 1652892, PMID 1898413, PMID 8401535, PMID 8094613, PMID 1684505, PMID 8486380, PMID 7866409, PMID 7981676, PMID 7881422, PMID 7717400, PMID 8912788, PMID 8834250, PMID 9535769, PMID 9660056, PMID 9521422, PMID 10206684, PMID 10737124, PMID 10189220, PMID 10338092, PMID 11071489, PMID 11738358, PMID 12923862, PMID 12601120, PMID 14643388, PMID 14695532, PMID 14972326, PMID 15145338, PMID 15668445, PMID 16782080, PMID 16433701, PMID 16917947, PMID 18429042